tetrahydromonapterin biosynthesis (MetaCyc pathway)

4 reactions in ModelSEED biochemistry, ordered through shared intermediates.

1. H2O + GTP => Formate + H+ + 7,8-Dihydroneopterin 3'-triphosphate
  GTP 7,8-8,9-dihydrolase, rxn00299; EC 3.5.4.16
2. 7,8-Dihydroneopterin 3'-triphosphate <=> dihydromonapterin-triphosphate
  H2NTPEPIM-RXN.c, rxn08341; EC 5.-.-.-, 5.1.99.7; dG'0 0.0 +/- 0.0 kcal/mol (eQuilibrator)
3. 3 H2O + dihydromonapterin-triphosphate => 3 Phosphate + 2 H+ + 7,8-dihydromonapterin
  RXN0-6368.c, rxn26380
4. NADP + H4-MPt <=> NADPH + H+ + 7,8-dihydromonapterin
  RXN0-6367.c, rxn26379; EC 1.5.1.-, 1.5.1.50

Classes: Cofactor, Prosthetic Group, Electron Carrier, and Vitamin Biosynthesis